1,3-β-D-glucan biosynthesis

Source: MetaCyc pathway diagram

Identifier: PWY-6773

Processes:
1. a 1,3-β-D-glucan + UDP-α-D-glucose => UDP + a 1,3-β-D-glucan
   catalysed by: callose synthase
